# pyrithiamine deaminase
EC 3.5.4.20
Class: Hydrolases > Acting on carbon-nitrogen bonds, other than peptide bonds > In cyclic amidines
Systematic name: 1-(4-amino-2-methylpyrimid-5-ylmethyl)-3-(2-hydroxyethyl)-2-methylpyridinium aminohydrolase
Also called: 1-(4-amino-2-methylpyrimid-5-ylmethyl)-3-(beta-hydroxyethyl)-2-methylpyridinium-bromide aminohydrolase

Reaction:
  1-(4-amino-2-methylpyrimid-5-ylmethyl)-3-(2-hydroxyethyl)-2-methylpyridinium + H2O = 1-(4-hydroxy-2-methylpyrimid-5-ylmethyl)-3-(2-hydroxyethyl)-2-methylpyridinium + NH3

Reactions in KEGG:
  1-(4-Amino-2-methylpyrimid-5-ylmethyl)-3-(beta-hydroxyethyl)-2-methylpyridinium bromide + H2O <=> 1-(4-Hydroxy-2-methylpyrimid-5-ylmethyl)-3-(beta-hydroxyethyl)-2-methylpyridinium bromide + Ammonia (R04641)

Substrates:
  1-(4-amino-2-methylpyrimid-5-ylmethyl)-3-(2-hydroxyethyl)-2-methylpyridinium; H2O

Products:
  1-(4-hydroxy-2-methylpyrimid-5-ylmethyl)-3-(2-hydroxyethyl)-2-methylpyridinium; NH3

History:
  EC 3.5.4.20 created 1972, modified 2014

References:
  Sinha AK and Chatterjee GC. Metabolism of pyrithiamine by the pyrithiamine-requiring mutant of Staphylococcus aureus. Biochem J 107:165-9 (1968) PMID:5641872
